Reaction: a (3R)-3-hydroxy-7-methyloctanoyl-[acp] (MNXM1133874) + NADP(+) (MNXM5) = a 7-methyl-3-oxooctanoyl-[acp] (MNXM1133924) + H(+) (MNXM1) + NADPH (MNXM738702)
Mass and charge balanced.
Compounds:
- a (3R)-3-hydroxy-7-methyloctanoyl-[acp] (MNXM1133874; metacycM:3-Hydroxy-7-Methyloctanoyl-ACPs), C23H41N3O10PS*2, charge -1, SMILES [*]N[C@@H](COP(=O)([O-])OCC(C)(C)[C@@H](O)C(=O)NCCC(=O)NCCSC(=O)C[C@H](O)CCCC(C)C)C([*])=O
- NADP(+) (MNXM5; chebi:58349), C21H25N7O17P3, charge -3, SMILES NC(=O)C1=CC=C[N+]([C@@H]2O[C@H](COP(=O)([O-])OP(=O)([O-])OC[C@H]3O[C@@H](N4C=NC5=C4N=CN=C5N)[C@H](OP(=O)([O-])[O-])[C@@H]3O)[C@@H](O)[C@H]2O)=C1
- a 7-methyl-3-oxooctanoyl-[acp] (MNXM1133924; metacycM:7-Methyl-3-Oxooctanoyl-ACP), C23H39N3O10PS*2, charge -1, SMILES [*]N[C@@H](COP(=O)([O-])OCC(C)(C)[C@@H](O)C(=O)NCCC(=O)NCCSC(=O)CC(=O)CCCC(C)C)C([*])=O
- H(+) (MNXM1; mnx:PROTON), H, charge 1, SMILES [H+]
- NADPH (MNXM738702; chebi:57783), C21H26N7O17P3, charge -4, SMILES NC(=O)C1=CN([C@@H]2O[C@H](COP(=O)([O-])OP(=O)([O-])OC[C@H]3O[C@@H](N4C=NC5=C4N=CN=C5N)[C@H](OP(=O)([O-])[O-])[C@@H]3O)[C@@H](O)[C@H]2O)C=CC1

The same reaction in each source database:
- MetaCyc: a (3R)-3-hydroxy-7-methyloctanoyl-[acp] + NADP+ <= a 7-methyl-3-oxooctanoyl-[acp] + NADPH + H+

Names: 3-oxoacyl-[acyl-carrier-protein] reductase
EC numbers: 1.1.1.100 (3-oxoacyl-[acyl-carrier-protein] reductase)
Source identifiers: MetaCyc RXN-21650
MetaNetX MNXR193297
